3-keto-dodecanoyl-CoA (cpd16789) in ModelSEED biochemistry

Formed in:
- NAD + 3-hydroxylauroyl-CoA <=> NADH + H+ + 3-keto-dodecanoyl-CoA (rxn12968)
Consumed in:
- CoA + 3-keto-dodecanoyl-CoA <=> Acetyl-CoA + Decanoyl-CoA (rxn13053)